Protein: MYL12B (myosin light chain 12B)
Species: Homo sapiens
Database: PhosphoSitePlus regulatory sites
Protein type: Contractile
UniProt: O14950

Modified sites with a known effect (2):
- T19 phosphorylation: KKRPQRAtSNVFAMF | process: cell motility, altered; cytoskeletal reorganization | PMID 11781833; 12429016; 18984162
- S20 phosphorylation: KRPQRATsNVFAMFD | function: intracellular localization | process: cell motility, altered; cytoskeletal reorganization | PMID 11781833; 12429016; 12571246; 16038801; 18984162
